7-methyltryptamine
Homo sapiens, Comparative Toxicogenomics Database, MeSH C036696

7-methyltryptamine analog results in decreased activity of protein:
- CYP1A2, CYP2A6, CYP2B6, CYP2C19, CYP2C9, CYP2D6, CYP2E1 (PMID 26599973)

7-methyltryptamine results in decreased activity of protein:
- MAOA (PMID 28302559)

Interactions in context:
- [7-methyltryptamine analog results in decreased activity of CYP1A2 protein] which results in decreased metabolism of Phenacetin (PMID 26599973)
- [7-methyltryptamine analog results in decreased activity of CYP2A6 protein] which results in decreased metabolism of coumarin (PMID 26599973)
- [7-methyltryptamine analog results in decreased activity of CYP2B6 protein] which results in decreased metabolism of Bupropion (PMID 26599973)
- [7-methyltryptamine analog results in decreased activity of CYP2C19 protein] which results in decreased metabolism of Omeprazole (PMID 26599973)
- [7-methyltryptamine analog results in decreased activity of CYP2C9 protein] which results in decreased metabolism of Diclofenac (PMID 26599973)
- [7-methyltryptamine analog results in decreased activity of CYP2D6 protein] which results in decreased metabolism of Dextromethorphan (PMID 26599973)
- [7-methyltryptamine analog results in decreased activity of CYP2E1 protein] which results in decreased metabolism of Chlorzoxazone (PMID 26599973)

Effects on cell and tissue processes:
- 7-methyltryptamine analog results in decreased androgen metabolic process, in Microsomes, Liver (PMID 26599973)
- [7-methyltryptamine analog results in decreased androgen metabolic process] which results in decreased metabolism of Testosterone, in Microsomes, Liver (PMID 26599973)
